NSUN5 (NOP2/Sun domain family, member 5)
Signalling relations curated in SPIKE. Organism: Homo sapiens.

Upstream: ATM regulates (effect not stated) NSUN5 by phosphorylation [Matsuoka 2007, PMID 17525332]
Interacts with: MAP3K1 [PMID 14743216]